MNXR197622: reaction in the MetaNetX namespace

Reaction: UDP + curcumin 4'-O-beta-D-gentiotrioside + H(+) = curcumin 4'-O-beta-D-gentiobioside + UDP-alpha-D-glucose
Mass and charge balanced.
Compounds:
- UDP (MNXM1102128; chebi:58223), C9H11N2O12P2, charge -3, SMILES O=C1C=CN([C@@H]2O[C@H](COP(=O)([O-])OP(=O)([O-])[O-])[C@@H](O)[C@H]2O)C(=O)N1
- curcumin 4'-O-beta-D-gentiotrioside (MNXM1364799; chebi:145772), C39H50O21, charge 0, SMILES COC1=C(O)C=CC(/C=C/C(=O)CC(=O)/C=C/C2=CC(OC)=C(O[C@@H]3O[C@H](CO[C@@H]4O[C@H](CO[C@@H]5O[C@H](CO)[C@@H](O)[C@H](O)[C@H]5O)[C@@H](O)[C@H](O)[C@H]4O)[C@@H](O)[C@H](O)[C@H]3O)C=C2)=C1
- H(+) (MNXM1; mnx:PROTON), H, charge 1, SMILES [H+]
- curcumin 4'-O-beta-D-gentiobioside (MNXM11211; metacycM:CPD-6624), C33H40O16, charge 0, SMILES COC1=CC(/C=C/C(=O)/C=C(O)/C=C/C2=CC(OC)=C(O)C=C2)=CC=C1O[C@@H]1O[C@H](CO[C@@H]2O[C@H](CO)[C@@H](O)[C@H](O)[C@H]2O)[C@@H](O)[C@H](O)[C@H]1O
- UDP-alpha-D-glucose (MNXM1364019; chebi:58885), C15H22N2O17P2, charge -2, SMILES O=C1C=CN([C@@H]2O[C@H](COP(=O)([O-])OP(=O)([O-])O[C@H]3O[C@H](CO)[C@@H](O)[C@H](O)[C@H]3O)[C@@H](O)[C@H]2O)C(=O)N1

The same reaction in each source database:
- ModelSEED rxn43412: UDP-glucose + curcumin 4'-O-beta-D-gentiobioside = UDP + curcumin 4'-O-beta-D-gentiotrioside
